Relations of Homo sapiens PWAR4 in Comparative Toxicogenomics Database, through Pathway Commons

PWAR4 is affected by Aflatoxin B2 alpha [PMID 30157460]; benzo[a]pyrene [PMID 30157460]; valproic acid [PMID 29154799].